# CXCR3
Organism: Homo sapiens
Identifier: P49682
Protein name: C-X-C chemokine receptor type 3

Regulation collected from pathway and interaction resources:
- CXCL10 (C-X-C motif chemokine 10) activates CXCR3 [CellCall, CellChatDB, CellPhoneDB, CellTalkDB, DIP, DLRP, EMBRACE, Fantom5, Guide2Pharma, HINT, HPMR, HPRD, ICELLNET, KEGG, Kirouac2010, Ramilowski2015, SIGNOR, SPIKE, STRING, UniProt, Wang, connectomeDB2020, iTALK, scConnect; PMID 10233762, 12571234, 12884299, 15761110, 9064356, 9660793, 9625760, 12782716, 38012179, 10699158, 12750173, 16189514]
- CXCL11 (C-X-C motif chemokine 11) activates CXCR3 [CellCall, CellChatDB, CellPhoneDB, CellTalkDB, DIP, DLRP, Fantom5, Guide2Pharma, HINT, HPMR, HPRD, ICELLNET, KEGG, Kirouac2010, Ramilowski2015, SIGNOR, SPIKE, STRING, UniProt, Wang, connectomeDB2020, iTALK, scConnect; PMID 12884299, 15273303, 15761110, 9625760, 11259614, 12782716, 38177682, 10699158, 12750173, 16189514]
- CXCL9 (C-X-C motif chemokine 9) activates CXCR3 [BioGRID, CellCall, CellChatDB, CellPhoneDB, CellTalkDB, DIP, DLRP, Fantom5, Guide2Pharma, HINT, HPMR, HPRD, ICELLNET, KEGG, Kirouac2010, Ramilowski2015, SIGNOR, SPIKE, STRING, UniProt, Wang, connectomeDB2020, iTALK, scConnect; PMID 12782716, 12884299, 15761110, 9660793, 11259614, 9625760, 10699158, 12750173]
- CCL11 (Eotaxin) inhibits (majority of sources) or activates CXCR3 [CellCall, CellTalkDB, DIP, DLRP, EMBRACE, Fantom5, Guide2Pharma, ICELLNET, Ramilowski2015, STRING, Wang, connectomeDB2020, iTALK, scConnect; PMID 9660793, 96607939660793, 22633458]
- CXCL13 (C-X-C motif chemokine 13) activates CXCR3 [CellCall, CellChatDB, CellTalkDB, Cellinker, Fantom5, HPRD, ICELLNET, KEGG, Ramilowski2015, SPIKE, STRING, Wang, connectomeDB2020, iTALK; PMID 11554781, 22633458, 16189514]
- PF4 (Platelet factor 4) activates CXCR3 [CellCall, CellChatDB, CellPhoneDB, CellTalkDB, EMBRACE, Fantom5, HPRD, ICELLNET, KEGG, Ramilowski2015, STRING, UniProt, Wang, connectomeDB2020, iTALK; PMID 12782716, 21655676, 10699158]
- PF4V1 (Platelet factor 4 variant) activates CXCR3 [CellCall, CellChatDB, EMBRACE, ICELLNET, Ramilowski2015, Wang, connectomeDB2020; PMID 12782716, 22633458, 28859966]
- CCL13 (C-C motif chemokine 13) activates CXCR3 [CellCall, CellTalkDB, DIP, EMBRACE, Fantom5, Guide2Pharma, Ramilowski2015, Wang, connectomeDB2020, iTALK, scConnect; PMID 9660793, 96607939660793]
- CCL21 (C-C motif chemokine 21) activates CXCR3 [CellCall, CellTalkDB, DLRP, Ramilowski2015, Wang, connectomeDB2020, iTALK; PMID 26888559, 11907075]
- CCL7 (C-C motif chemokine 7) inhibits (majority of sources) or activates CXCR3 [CellCall, CellTalkDB, DIP, EMBRACE, Fantom5, Guide2Pharma, Ramilowski2015, Wang, connectomeDB2020, iTALK, scConnect; PMID 9660793, 96607939660793]
- CCL8 (C-C motif chemokine 8) activates CXCR3 [EMBRACE, Ramilowski2015, Wang; PMID 9660793, 96607939660793]
- CCL19 (C-C motif chemokine 19) activates CXCR3 [CellCall, CellTalkDB, Fantom5, Guide2Pharma, Ramilowski2015, Wang, connectomeDB2020, iTALK, scConnect; PMID 9660793]
- CCL20 (C-C motif chemokine 20) activates CXCR3 [CellCall, CellTalkDB, Fantom5, Guide2Pharma, Ramilowski2015, Wang, connectomeDB2020, iTALK, scConnect; PMID 9660793]
- CCL5 (C-C motif chemokine 5) activates CXCR3 [CellCall, CellTalkDB, DIP, Fantom5, Guide2Pharma, Ramilowski2015, Wang, connectomeDB2020, iTALK, scConnect; PMID 9660793]
- CXCL12 (Stromal cell-derived factor 1) activates CXCR3 [CellCall, CellTalkDB, EMBRACE, Fantom5, Guide2Pharma, HPMR, Ramilowski2015, Wang, connectomeDB2020, iTALK, scConnect; PMID 9660793]
- GNAI2 (Guanine nucleotide-binding protein G(i) subunit alpha-2) acts on CXCR3 [CellTalkDB, EMBRACE, Fantom5, STRING, iTALK; PMID 32196115]
- Signalling regulators without a cited paper, each activates CXCR3: C7, CMPK1 [KEGG]; CCL1, CCL14, CCL15, CCL16, CCL17, CCL18, CCL2, CCL22, CCL23, CCL24, CCL25, CCL26, CCL27, CCL28, CCL3, CCL3L1, CCL4, CCL4L1, CX3CL1, CXCL1, CXCL14, CXCL16, CXCL2, CXCL3, CXCL5, CXCL6, CXCL8, GRK1, GRK2, GRK3, GRK4, GRK5, GRK6, GRK7, PPBP, XCL1, XCL2 [Wang]
- Signalling regulators without a cited paper, each acts on CXCR3: TAC1 [Kirouac2010]
- TBX21 (T-box transcription factor TBX21) induces transcription of CXCR3 [ARACNe-GTEx, ExTRI, TRRUST, DoRothEA confidence A; PMID 14500650, 17923685, 21540308]
- hsa-miR-34a targets the mRNA of CXCR3 [miRTarBase; PMID 33229509]
- Binding partners, no direction known: CXCR3 [HINT, HPRD; PMID 23121557, 23170857, 11739530, 12782716]

Intercellular roles and location: cell surface, extracellular, intracellular, plasma membrane, plasma membrane transmembrane, receptor, transmembrane